# Ropivacaine (PW126560)

Organism: Homo sapiens
Category: Drug Action

## Description
Ropivacaine an aminoamide analgesic is a racemic mixture of "S" and "R" enantiomers used for local anesthesia or for short term management of pain. Ropivacaine acts to block generation and propagation of action potentials by increasing the threshold for electrical excitation. This is done by blocking the sodium channel which causes a inhibits depolarization and decreases action potentials. Ropivacaine is metabolized in the liver by cytochrome P4501A through aromatic hydroxylation. The resulting metabolite 3-hydroxy ropivacaine is excreted by diruesis. Precaution should be taken with high systemic doses of ropivacaine which can effect the central nervous system and cardiovascular system.

## Proteins
Voltage-dependent P/Q-type calcium channel subunit alpha-1A (CACNA1A, O00555); Voltage-dependent L-type calcium channel subunit beta-1 (CACNB1, Q02641); Voltage-dependent calcium channel subunit alpha-2/delta-2 (CACNA2D2, Q9NY47); Ryanodine receptor 2 (RYR2, Q92736); Tropomyosin alpha-1 chain (TPM1, P09493); Tropomyosin beta chain (TPM2, P07951); Sodium channel protein type 5 subunit alpha (SCN5A, Q14524); Potassium voltage-gated channel subfamily D member 3 (KCND3, Q9UK17); Kv channel-interacting protein 2 (KCNIP2, Q9NS61); Potassium voltage-gated channel subfamily E member 2 (KCNE2, Q9Y6J6); Potassium voltage-gated channel subfamily H member 2 (KCNH2, Q12809); Putative Dol-P-Glc:Glc(2)Man(9)GlcNAc(2)-PP-Dol alpha-1,2-glucosyltransferase (ALG10B, Q5I7T1); Potassium voltage-gated channel subfamily KQT member 1 (KCNQ1, P51787); Potassium voltage-gated channel subfamily E member 1 (KCNE1, P15382); ATP-binding cassette sub-family C member 8 (ABCC8, Q09428); ATP-sensitive inward rectifier potassium channel 8 (KCNJ8, Q15842); ATP-sensitive inward rectifier potassium channel 11 (KCNJ11, Q14654); ATP-binding cassette sub-family C member 9 (ABCC9, O60706); Inward rectifier potassium channel 2 (KCNJ2, P63252); Inward rectifier potassium channel 4 (KCNJ4, P48050); Potassium voltage-gated channel subfamily A member 5 (KCNA5, P22460); Disks large homolog 1 (DLG1, Q12959); G protein-activated inward rectifier potassium channel 1 (KCNJ3, P48549); G protein-activated inward rectifier potassium channel 4 (KCNJ5, P48544); Potassium channel subfamily K member 1 (KCNK1, O00180); Potassium/sodium hyperpolarization-activated cyclic nucleotide-gated channel 4 (HCN4, Q9Y3Q4); Voltage-dependent T-type calcium channel subunit alpha-1H (CACNA1H, O95180); Voltage-dependent T-type calcium channel subunit alpha-1G (CACNA1G, O43497); cAMP-dependent protein kinase catalytic subunit alpha (PRKACA, P17612); cAMP-dependent protein kinase type I-alpha regulatory subunit (PRKAR1A, P10644)

## Compounds and other labels in the diagram
Ropivacaine; Sodium; Troponin

## References
PMID 15853505, PMID 21712863, PMID 11249552